# (Gal)3 (GlcNAc)2 (LFuc)2
KEGG glycan G06149

## Properties
- Mass: 1203.1
- Composition: (Gal)3 (GlcNAc)2 (LFuc)2

## Classification
- Glycan epitopes [br08111.html]

## Cross-references
- CCSD
- :
- 7380
- 7834
- 19309
- 27451
- 43196
- GlyTouCan:
- G23149XD
- JCGGDB:
- JCGG-STR012218
